Automatic matches of the figure's words to Homo sapiens gene names (unchecked): BRAF, HRAS, KRAS, MAP2K2, MAP2K1, MAPK3, RAF1, NRAS, MAPK1, NF1

Caption: Schematic diagram representing MEK inhibitor-sensitive reactivation of MAPK signaling following BRAF inhibitor resistance.Notes: Mutations and dysregulation of factors within the MAPK pathway that contribute to BRAF inhibitor resistance include: increased activity of RTKs either through higher levels of ligand stimulation or an RTK mutation providing constitutive activity; loss of NF1 inhibitory function; single point-mutations or increased levels of RAS; copy-number gain, or alternative splicing of BRAF, or increased CRAF; activation of MEK kinase independent of RAF by MLKs; and loss of ERK-dependent negative feedback. Dashed lines represent loss of effective inhibition. Faded NF1 represents complete loss of expression.Abbreviations: NF1, neurofibromin-1; RTK, receptor tyrosine kinase; MLK, mixed lineage kinases; ERK, extracellular-signal-regulated kinase; MAPK, mitogen-activated protein kinase.
Paper: MEK inhibitors and their potential in the treatment of advanced melanoma: the advantages of combination therapy. Khiem A Tran, et al. Drug Des Devel Ther. 2016;10:43-52. PMC4694671, F1
Pathway figure: MEK inhibitors and their potential in the treatment of advanced melanoma: the advantages of combination therapy.
